Alloxan
Mus musculus, Comparative Toxicogenomics Database, MeSH D000496

Alloxan results in decreased expression of protein:
- Gck, Gckr (PMID 26827782)
- Foxp3 (PMID 25887267)
- Il12b (PMID 16249388)
- Ins1 (PMID 28419827)
- Slc2a4 (PMID 24946265)

Alloxan results in decreased expression of mRNA:
- Actb, Gck, Slc2a2 (PMID 12137914)
- Nos1 (PMID 30076216)

Alloxan results in increased expression of mRNA:
- Ddit3, Hspa5, Nos2, Trpm7 (PMID 30076216)

Alloxan results in increased expression of protein:
- Ddit3, Trpm7 (PMID 30076216)
- Rorc (PMID 25887267)

Alloxan results in decreased phosphorylation of protein:
- Akt1 (PMID 26827782)

Alloxan results in decreased activity of protein:
- Cat (PMID 24946265)

Alloxan affects the phosphorylation of protein:
- Irs1 (PMID 26827782)

Interactions in context:
- Phycocyanin inhibits the reaction [Alloxan results in decreased phosphorylation of AKT1 protein] (PMID 26827782)
- Plant Oils inhibits the reaction [Alloxan results in decreased activity of CAT protein] (PMID 28419827)
- Quercetin inhibits the reaction [Alloxan results in decreased activity of CAT protein] (PMID 24946265)
- platycodin D inhibits the reaction [Alloxan results in decreased expression of FOXP3 protein] (PMID 25887267)
- Glucose inhibits the reaction [Alloxan results in decreased expression of GCK mRNA] (PMID 12137914)
- Phycocyanin inhibits the reaction [Alloxan results in decreased expression of GCK protein] (PMID 26827782)
- Phycocyanin inhibits the reaction [Alloxan results in decreased expression of GCKR protein] (PMID 26827782)
- Alloxan results in decreased expression of and results in decreased secretion of IL10 protein (PMID 25887267)
- platycodin D inhibits the reaction [Alloxan results in decreased expression of and results in decreased secretion of IL10 protein] (PMID 25887267)
- Alloxan results in increased expression of and results in increased secretion of IL17A protein (PMID 25887267)
- platycodin D inhibits the reaction [Alloxan results in increased expression of and results in increased secretion of IL17A protein] (PMID 25887267)
- Alloxan results in increased expression of and results in increased secretion of IL1B protein (PMID 25887267)
- platycodin D inhibits the reaction [Alloxan results in increased expression of and results in increased secretion of IL1B protein] (PMID 25887267)
- Rosiglitazone inhibits the reaction [Alloxan results in increased expression of and results in increased secretion of IL1B protein] (PMID 25887267)
- Alloxan results in increased expression of and results in increased secretion of IL6 protein (PMID 25887267)
- platycodin D inhibits the reaction [Alloxan results in increased expression of and results in increased secretion of IL6 protein] (PMID 25887267)
- Rosiglitazone inhibits the reaction [Alloxan results in increased expression of and results in increased secretion of IL6 protein] (PMID 25887267)
- Plant Oils inhibits the reaction [Alloxan results in decreased expression of INS1 protein] (PMID 28419827)
- Phycocyanin inhibits the reaction [Alloxan affects the phosphorylation of IRS1 protein] (PMID 26827782)
- platycodin D inhibits the reaction [Alloxan results in increased expression of RORC protein] (PMID 25887267)
- Glucose inhibits the reaction [Alloxan results in decreased expression of SLC2A2 mRNA] (PMID 12137914)
- Quercetin inhibits the reaction [Alloxan results in decreased expression of SLC2A4 protein] (PMID 24946265)
- SOD1 protein affects the susceptibility to Alloxan (PMID 18502742)
- Alloxan results in increased expression of and results in increased secretion of TNF protein (PMID 25887267)
- platycodin D inhibits the reaction [Alloxan results in increased expression of and results in increased secretion of TNF protein] (PMID 25887267)
- Rosiglitazone inhibits the reaction [Alloxan results in increased expression of and results in increased secretion of TNF protein] (PMID 25887267)

Effects on cell and tissue processes:
- Alloxan results in increased alkaline phosphatase activity, in Serum (PMID 24946265)
- Quercetin inhibits the reaction [Alloxan results in increased alkaline phosphatase activity], in Serum (PMID 24946265)
- Alloxan results in increased cell death, in Pancreas (PMID 28419827)
- Plant Oils inhibits the reaction [Alloxan results in increased cell death], in Pancreas (PMID 28419827)
- Alloxan results in increased cellular response to DNA damage stimulus, in Liver (PMID 24946265)
- Alloxan results in increased cellular response to DNA damage stimulus, in Kidney (PMID 24946265)
- Alloxan results in increased cellular response to DNA damage stimulus, in Pancreas (PMID 24946265)
- Quercetin inhibits the reaction [Alloxan results in increased cellular response to DNA damage stimulus], in Liver (PMID 24946265)
- Quercetin inhibits the reaction [Alloxan results in increased cellular response to DNA damage stimulus], in Kidney (PMID 24946265)
- Quercetin inhibits the reaction [Alloxan results in increased cellular response to DNA damage stimulus], in Pancreas (PMID 24946265)
- Alloxan results in increased cellular response to hydrogen peroxide, in Erythrocytes (PMID 29077241)
- Melatonin inhibits the reaction [Alloxan results in increased cellular response to hydrogen peroxide], in Erythrocytes (PMID 29077241)
- Pentoxifylline inhibits the reaction [Alloxan results in increased cellular response to hydrogen peroxide], in Erythrocytes (PMID 29077241)
- Alloxan affects cholesterol homeostasis, in Serum, Liver (PMID 25887267)
- platycodin D inhibits the reaction [Alloxan affects cholesterol homeostasis], in Serum, Liver (PMID 25887267)
- Rosiglitazone inhibits the reaction [Alloxan affects cholesterol homeostasis], in Serum, Liver (PMID 25887267)
- Alloxan affects cholesterol metabolic process, in Serum (PMID 36309138)
- epigallocatechin gallate inhibits the reaction [Alloxan affects cholesterol metabolic process], in Serum (PMID 36309138)
- Alloxan affects creatinine metabolic process, in Serum (PMID 24946265)
- Quercetin inhibits the reaction [Alloxan affects creatinine metabolic process], in Serum (PMID 24946265)
- Alloxan results in increased fructose 1,6-bisphosphate 1-phosphatase activity, in Liver (PMID 24946265)
- Alloxan results in increased fructose 1,6-bisphosphate 1-phosphatase activity, in Kidney (PMID 24946265)
- Alloxan results in increased fructose 1,6-bisphosphate 1-phosphatase activity, in Muscle, Skeletal (PMID 24946265)
- Quercetin inhibits the reaction [Alloxan results in increased fructose 1,6-bisphosphate 1-phosphatase activity], in Liver (PMID 24946265)
- Quercetin inhibits the reaction [Alloxan results in increased fructose 1,6-bisphosphate 1-phosphatase activity], in Kidney (PMID 24946265)
- Quercetin inhibits the reaction [Alloxan results in increased fructose 1,6-bisphosphate 1-phosphatase activity], in Muscle, Skeletal (PMID 24946265)
- Alloxan results in increased glucose-6-phosphatase activity, in Liver (PMID 24946265)
- Alloxan results in increased glucose-6-phosphatase activity, in Kidney (PMID 24946265)
- Alloxan results in increased glucose-6-phosphatase activity, in Muscle, Skeletal (PMID 24946265)
- Quercetin inhibits the reaction [Alloxan results in increased glucose-6-phosphatase activity], in Liver (PMID 24946265)
- Quercetin inhibits the reaction [Alloxan results in increased glucose-6-phosphatase activity], in Kidney (PMID 24946265)
- Quercetin inhibits the reaction [Alloxan results in increased glucose-6-phosphatase activity], in Muscle, Skeletal (PMID 24946265)
- Alloxan affects glucose homeostasis, in Blood (PMID 25887267)
- Alloxan affects glucose homeostasis, in Plasma (PMID 36309138)
- Alloxan results in decreased glucose homeostasis, in Blood (PMID 29077241)
- [Alloxan results in decreased glucose homeostasis] which results in increased abundance of Blood Glucose, in Blood (PMID 29077241)
- epigallocatechin gallate inhibits the reaction [Alloxan affects glucose homeostasis], in Plasma (PMID 36309138)
- Insulin inhibits the reaction [Alloxan affects glucose homeostasis], in Plasma (PMID 36309138)
- Melatonin inhibits the reaction [Alloxan results in decreased glucose homeostasis], in Blood (PMID 29077241)
- Melatonin inhibits the reaction [[Alloxan results in decreased glucose homeostasis] which results in increased abundance of Blood Glucose], in Blood (PMID 29077241)
- Pentoxifylline inhibits the reaction [Alloxan results in decreased glucose homeostasis], in Blood (PMID 29077241)
- Pentoxifylline inhibits the reaction [[Alloxan results in decreased glucose homeostasis] which results in increased abundance of Blood Glucose], in Blood (PMID 29077241)
- platycodin D inhibits the reaction [Alloxan affects glucose homeostasis], in Blood (PMID 25887267)
- Rosiglitazone inhibits the reaction [Alloxan affects glucose homeostasis], in Blood (PMID 25887267)
- Alloxan results in decreased glutathione biosynthetic process, in Liver (PMID 24946265)
- Alloxan results in decreased glutathione biosynthetic process, in Kidney (PMID 24946265)
- Alloxan results in decreased glutathione biosynthetic process, in Pancreas (PMID 24946265)
- Alloxan results in decreased glutathione biosynthetic process, in Muscle, Skeletal (PMID 24946265)
- Quercetin inhibits the reaction [Alloxan results in decreased glutathione biosynthetic process], in Liver (PMID 24946265)
- Quercetin inhibits the reaction [Alloxan results in decreased glutathione biosynthetic process], in Kidney (PMID 24946265)
- Quercetin inhibits the reaction [Alloxan results in decreased glutathione biosynthetic process], in Pancreas (PMID 24946265)
- Quercetin inhibits the reaction [Alloxan results in decreased glutathione biosynthetic process], in Muscle, Skeletal (PMID 24946265)
- Alloxan affects glutathione metabolic process, in Erythrocytes (PMID 29077241)
- [Alloxan affects glutathione metabolic process] which results in decreased abundance of Glutathione, in Erythrocytes (PMID 29077241)
- Alloxan results in decreased glutathione transferase activity, in Liver (PMID 24946265)
- Alloxan results in decreased glutathione transferase activity, in Kidney (PMID 24946265)
- Alloxan results in decreased glutathione transferase activity, in Pancreas (PMID 24946265)
- Alloxan results in decreased glutathione transferase activity, in Muscle, Skeletal (PMID 24946265)
- Quercetin inhibits the reaction [Alloxan results in decreased glutathione transferase activity], in Liver (PMID 24946265)
- Quercetin inhibits the reaction [Alloxan results in decreased glutathione transferase activity], in Kidney (PMID 24946265)
- Quercetin inhibits the reaction [Alloxan results in decreased glutathione transferase activity], in Pancreas (PMID 24946265)
- Quercetin inhibits the reaction [Alloxan results in decreased glutathione transferase activity], in Muscle, Skeletal (PMID 24946265)
- Alloxan results in decreased hexokinase activity, in Liver (PMID 24946265)
- Alloxan results in decreased hexokinase activity, in Kidney (PMID 24946265)
- Alloxan results in decreased hexokinase activity, in Muscle, Skeletal (PMID 24946265)
- Quercetin inhibits the reaction [Alloxan results in decreased hexokinase activity], in Liver (PMID 24946265)
- Quercetin inhibits the reaction [Alloxan results in decreased hexokinase activity], in Kidney (PMID 24946265)
- Quercetin inhibits the reaction [Alloxan results in decreased hexokinase activity], in Muscle, Skeletal (PMID 24946265)
- Alloxan results in increased L-alanine:2-oxoglutarate aminotransferase activity, in Serum (PMID 24946265)
- Quercetin inhibits the reaction [Alloxan results in increased L-alanine:2-oxoglutarate aminotransferase activity], in Serum (PMID 24946265)
- Alloxan results in increased L-aspartate:2-oxoglutarate aminotransferase activity, in Serum (PMID 24946265)
- Quercetin inhibits the reaction [Alloxan results in increased L-aspartate:2-oxoglutarate aminotransferase activity], in Serum (PMID 24946265)
- Alloxan results in increased lipid catabolic process, in Liver (PMID 24946265)
- Alloxan results in increased lipid catabolic process, in Kidney (PMID 24946265)
- Alloxan results in increased lipid catabolic process, in Pancreas (PMID 24946265, 28419827)
- Plant Oils inhibits the reaction [Alloxan results in increased lipid catabolic process], in Pancreas (PMID 28419827)
- Quercetin inhibits the reaction [Alloxan results in increased lipid catabolic process], in Liver (PMID 24946265)
- Quercetin inhibits the reaction [Alloxan results in increased lipid catabolic process], in Kidney (PMID 24946265)
- Quercetin inhibits the reaction [Alloxan results in increased lipid catabolic process], in Pancreas (PMID 24946265)
- Alloxan promotes the reaction [Hydrogen Peroxide results in increased lipid oxidation], in Erythrocytes (PMID 29077241)
- Alloxan promotes the reaction [[Hydrogen Peroxide results in increased lipid oxidation] which results in increased abundance of Malondialdehyde], in Erythrocytes (PMID 29077241)
- Alloxan results in increased lipid oxidation, in Erythrocytes (PMID 29077241)
- [Alloxan results in increased lipid oxidation] which results in increased abundance of Malondialdehyde, in Erythrocytes (PMID 29077241)
- Melatonin inhibits the reaction [Alloxan promotes the reaction [Hydrogen Peroxide results in increased lipid oxidation]], in Erythrocytes (PMID 29077241)
- Melatonin inhibits the reaction [Alloxan promotes the reaction [[Hydrogen Peroxide results in increased lipid oxidation] which results in increased abundance of Malondialdehyde]], in Erythrocytes (PMID 29077241)
- Melatonin inhibits the reaction [Alloxan results in increased lipid oxidation], in Erythrocytes (PMID 29077241)
- Melatonin inhibits the reaction [[Alloxan results in increased lipid oxidation] which results in increased abundance of Malondialdehyde], in Erythrocytes (PMID 29077241)
- Pentoxifylline inhibits the reaction [Alloxan promotes the reaction [Hydrogen Peroxide results in increased lipid oxidation]], in Erythrocytes (PMID 29077241)
- Pentoxifylline inhibits the reaction [Alloxan promotes the reaction [[Hydrogen Peroxide results in increased lipid oxidation] which results in increased abundance of Malondialdehyde]], in Erythrocytes (PMID 29077241)
- Pentoxifylline inhibits the reaction [Alloxan results in increased lipid oxidation], in Erythrocytes (PMID 29077241)
- Pentoxifylline inhibits the reaction [[Alloxan results in increased lipid oxidation] which results in increased abundance of Malondialdehyde], in Erythrocytes (PMID 29077241)
- Alloxan results in increased negative regulation of catalase activity, in Liver (PMID 36309138)
- Alloxan results in increased negative regulation of catalase activity, in Kidney (PMID 36309138)
- epigallocatechin gallate inhibits the reaction [Alloxan results in increased negative regulation of catalase activity], in Liver (PMID 36309138)
- epigallocatechin gallate inhibits the reaction [Alloxan results in increased negative regulation of catalase activity], in Kidney (PMID 36309138)
- Insulin inhibits the reaction [Alloxan results in increased negative regulation of catalase activity], in Liver (PMID 36309138)
- Insulin inhibits the reaction [Alloxan results in increased negative regulation of catalase activity], in Kidney (PMID 36309138)
- Alloxan results in increased negative regulation of glutathione peroxidase activity, in Erythrocytes (PMID 29077241)
- Alloxan results in increased negative regulation of glutathione peroxidase activity, in Liver (PMID 36309138)
- Alloxan results in increased negative regulation of glutathione peroxidase activity, in Kidney (PMID 36309138)
- epigallocatechin gallate inhibits the reaction [Alloxan results in increased negative regulation of glutathione peroxidase activity], in Liver (PMID 36309138)
- epigallocatechin gallate inhibits the reaction [Alloxan results in increased negative regulation of glutathione peroxidase activity], in Kidney (PMID 36309138)
- Insulin inhibits the reaction [Alloxan results in increased negative regulation of glutathione peroxidase activity], in Liver (PMID 36309138)
- Insulin inhibits the reaction [Alloxan results in increased negative regulation of glutathione peroxidase activity], in Kidney (PMID 36309138)
- Pentoxifylline inhibits the reaction [Alloxan results in increased negative regulation of glutathione peroxidase activity], in Erythrocytes (PMID 29077241)
- Alloxan results in increased negative regulation of regulatory T cell differentiation, in Liver, T-Lymphocytes, Regulatory (PMID 25887267)
- platycodin D inhibits the reaction [Alloxan results in increased negative regulation of regulatory T cell differentiation], in Liver, T-Lymphocytes, Regulatory (PMID 25887267)
- Alloxan results in increased negative regulation of superoxide dismutase activity, in Liver (PMID 36309138)
- Alloxan results in increased negative regulation of superoxide dismutase activity, in Kidney (PMID 36309138)
- epigallocatechin gallate inhibits the reaction [Alloxan results in increased negative regulation of superoxide dismutase activity], in Liver (PMID 36309138)
- epigallocatechin gallate inhibits the reaction [Alloxan results in increased negative regulation of superoxide dismutase activity], in Kidney (PMID 36309138)
- Insulin inhibits the reaction [Alloxan results in increased negative regulation of superoxide dismutase activity], in Liver (PMID 36309138)
- Insulin inhibits the reaction [Alloxan results in increased negative regulation of superoxide dismutase activity], in Kidney (PMID 36309138)
- Alloxan results in increased positive regulation of cytokine production involved in inflammatory response, in Serum, Liver (PMID 25887267)
- platycodin D inhibits the reaction [Alloxan results in increased positive regulation of cytokine production involved in inflammatory response], in Serum, Liver (PMID 25887267)
- Rosiglitazone inhibits the reaction [Alloxan results in increased positive regulation of cytokine production involved in inflammatory response], in Serum, Liver (PMID 25887267)
- Alloxan results in increased positive regulation of response to oxidative stress, in Liver (PMID 36309138)
- Alloxan results in increased positive regulation of response to oxidative stress, in Kidney (PMID 36309138)
- epigallocatechin gallate inhibits the reaction [Alloxan results in increased positive regulation of response to oxidative stress], in Liver (PMID 36309138)
- epigallocatechin gallate inhibits the reaction [Alloxan results in increased positive regulation of response to oxidative stress], in Kidney (PMID 36309138)
- Insulin inhibits the reaction [Alloxan results in increased positive regulation of response to oxidative stress], in Liver (PMID 36309138)
- Insulin inhibits the reaction [Alloxan results in increased positive regulation of response to oxidative stress], in Kidney (PMID 36309138)
- Alloxan results in increased positive regulation of T-helper 17 cell lineage commitment, in Liver, Th17 Cells (PMID 25887267)
- platycodin D inhibits the reaction [Alloxan results in increased positive regulation of T-helper 17 cell lineage commitment], in Liver, Th17 Cells (PMID 25887267)
- Alloxan affects regulation of insulin secretion, in Serum (PMID 25887267)
- platycodin D inhibits the reaction [Alloxan affects regulation of insulin secretion], in Serum (PMID 25887267)
- Rosiglitazone inhibits the reaction [Alloxan affects regulation of insulin secretion], in Serum (PMID 25887267)
- Alloxan affects response to oxidative stress, in Liver (PMID 36309138)
- Alloxan results in decreased superoxide dismutase activity, in Liver (PMID 24946265)
- Alloxan results in decreased superoxide dismutase activity, in Kidney (PMID 24946265)
- Alloxan results in decreased superoxide dismutase activity, in Pancreas (PMID 24946265, 28419827)
- Alloxan results in decreased superoxide dismutase activity, in Muscle, Skeletal (PMID 24946265)
- Plant Oils inhibits the reaction [Alloxan results in decreased superoxide dismutase activity], in Pancreas (PMID 28419827)
- Quercetin inhibits the reaction [Alloxan results in decreased superoxide dismutase activity], in Liver (PMID 24946265)
- Quercetin inhibits the reaction [Alloxan results in decreased superoxide dismutase activity], in Kidney (PMID 24946265)
- Quercetin inhibits the reaction [Alloxan results in decreased superoxide dismutase activity], in Pancreas (PMID 24946265)
- Quercetin inhibits the reaction [Alloxan results in decreased superoxide dismutase activity], in Muscle, Skeletal (PMID 24946265)
- Alloxan affects triglyceride homeostasis, in Serum, Liver (PMID 25887267)
- platycodin D inhibits the reaction [Alloxan affects triglyceride homeostasis], in Serum, Liver (PMID 25887267)
- Rosiglitazone inhibits the reaction [Alloxan affects triglyceride homeostasis], in Serum, Liver (PMID 25887267)
- Alloxan affects triglyceride metabolic process, in Serum (PMID 36309138)
- epigallocatechin gallate inhibits the reaction [Alloxan affects triglyceride metabolic process], in Serum (PMID 36309138)
- Alloxan results in increased urea cycle, in Serum (PMID 24946265)
- Quercetin inhibits the reaction [Alloxan results in increased urea cycle], in Serum (PMID 24946265)
